Organism: Parasynechococcus marenigrum (strain WH8102)

Member: D-alanine--D-alanine ligase, gene ddl (SYNW1641), UniProt Q7U5Q9, EC 6.3.2.4
  2 D-alanine + ATP = D-alanyl-D-alanine + ADP + phosphate + H(+) [RHEA:11224]
  Cofactors: Mg(2+), Mn(2+)
  Location: Cytoplasm
  Evidence for the pathway: by sequence model
Member: Phospho-N-acetylmuramoyl-pentapeptide-transferase, gene mraY (SYNW2516), UniProt Q7U3B6, EC 2.7.8.13
  UDP-N-acetyl-alpha-D-muramoyl-L-alanyl-gamma-D-glutamyl-meso-2,6-diaminopimeloyl-D-alanyl-D-alanine + di-trans,octa-cis-undecaprenyl phosphate = di-trans,octa-cis-undecaprenyl diphospho-N-acetyl-alpha-D-muramoyl-L-alanyl-D-glutamyl-meso-2,6-diaminopimeloyl-D-alanyl-D-alanine + UMP [RHEA:28386]
  Cofactors: Mg(2+)
  Location: Cell inner membrane; Multi-pass membrane protein
  Evidence for the pathway: by sequence model
Member: UDP-N-acetylglucosamine 1-carboxyvinyltransferase, gene murA (SYNW1633), UniProt Q7U5R6, EC 2.5.1.7
  phosphoenolpyruvate + UDP-N-acetyl-alpha-D-glucosamine = UDP-N-acetyl-3-O-(1-carboxyvinyl)-alpha-D-glucosamine + phosphate [RHEA:18681]
  Location: Cytoplasm
  Evidence for the pathway: by sequence model
Member: UDP-N-acetylenolpyruvoylglucosamine reductase, gene murB (SYNW0028), UniProt Q7UA72, EC 1.3.1.98
  UDP-N-acetyl-alpha-D-muramate + NADP(+) = UDP-N-acetyl-3-O-(1-carboxyvinyl)-alpha-D-glucosamine + NADPH + H(+) [RHEA:12248]
  Cofactors: FAD
  Location: Cytoplasm
  Evidence for the pathway: by sequence model
Member: UDP-N-acetylmuramate--L-alanine ligase, gene murC (SYNW0029), UniProt Q7UA71, EC 6.3.2.8
  UDP-N-acetyl-alpha-D-muramate + L-alanine + ATP = UDP-N-acetyl-alpha-D-muramoyl-L-alanine + ADP + phosphate + H(+) [RHEA:23372]
  Location: Cytoplasm
  Evidence for the pathway: by sequence model
Member: UDP-N-acetylmuramoylalanine--D-glutamate ligase, gene murD (SYNW0530), UniProt Q7U8T1, EC 6.3.2.9
  UDP-N-acetyl-alpha-D-muramoyl-L-alanine + D-glutamate + ATP = UDP-N-acetyl-alpha-D-muramoyl-L-alanyl-D-glutamate + ADP + phosphate + H(+) [RHEA:16429]
  Location: Cytoplasm
  Function: Cell wall formation. Catalyzes the addition of glutamate to the nucleotide precursor UDP-N-acetylmuramoyl-L-alanine (UMA).
  Evidence for the pathway: by sequence model
Member: UDP-N-acetylmuramoyl-L-alanyl-D-glutamate--2,6-diaminopimelate ligase, gene murE (SYNW1690), UniProt Q7U5L3, EC 6.3.2.13
  UDP-N-acetyl-alpha-D-muramoyl-L-alanyl-D-glutamate + meso-2,6-diaminopimelate + ATP = UDP-N-acetyl-alpha-D-muramoyl-L-alanyl-gamma-D-glutamyl-meso-2,6-diaminopimelate + ADP + phosphate + H(+) [RHEA:23676]
  Cofactors: Mg(2+)
  Location: Cytoplasm
  Function: Catalyzes the addition of meso-diaminopimelic acid to the nucleotide precursor UDP-N-acetylmuramoyl-L-alanyl-D-glutamate (UMAG) in the biosynthesis of bacterial cell-wall peptidoglycan.
  Evidence for the pathway: by sequence model
Member: UDP-N-acetylglucosamine--N-acetylmuramyl-(pentapeptide) pyrophosphoryl-undecaprenol N-acetylglucosamine transferase, gene murG (SYNW2333), UniProt Q7U3U6, EC 2.4.1.227
  di-trans,octa-cis-undecaprenyl diphospho-N-acetyl-alpha-D-muramoyl-L-alanyl-D-glutamyl-meso-2,6-diaminopimeloyl-D-alanyl-D-alanine + UDP-N-acetyl-alpha-D-glucosamine = di-trans,octa-cis-undecaprenyl diphospho-[N-acetyl-alpha-D-glucosaminyl-(1->4)]-N-acetyl-alpha-D-muramoyl-L-alanyl-D-glutamyl-meso-2,6-diaminopimeloyl-D-alanyl-D-alanine + UDP + H(+) [RHEA:31227]
  Location: Cell inner membrane; Peripheral membrane protein; Cytoplasmic side
  Evidence for the pathway: by sequence model

Pathway: peptidoglycan biosynthesis (cell wall biogenesis) in Parasynechococcus marenigrum (strain WH8102).
